# Ttc5 (tetratricopeptide repeat domain 5)

Organism: Mus musculus
Source: PhosphoSitePlus regulatory sites

Modified sites with a known effect (1):
- S203 phosphorylation: TGQNPKIsQQALSAY | function: intracellular localization | process: apoptosis, induced | protein binding: p300 (induced) | note: apoptosis in response to DNA damage | PMID 15448695

Protein type: Adaptor/scaffold
UniProt: Q99LG4
